Pathway figure: Model of As (V) and As (III) signaling
Paper: The Pho4 transcription factor mediates the response to arsenate and arsenite in Candida albicans. Verónica Urrialde, et al. Front Microbiol. 2015;6:118. PMC4324303, Figure 7
Candidate Homo sapiens genes, from OCR of the figure and alias matching: MAPKAP1, BUB1B, SRC

Caption: Model of As (V) and As (III) signaling. A schematic representation of the MAPK pathways involved in arsenic signaling is depicted. As (V) triggers phosphorylation of both, HOG and CWI pathways. As (V) signaling requires Ssk1 suggesting that signal comes from outside the cell. Hog1 and Mkc1 phosphorylation may mediate transcription of genes involved in its detoxification or tolerance. As (III) triggers Hog1 phosphorylation and therefore, HOG pathway may control the transcription of genes involved in As (III) detoxification. As (III) signaling is independent of Ssk1 and others elements involves in Cek1 phosphorylation (Sho1, Opy2, and Msb2) but requires Ssk2 and Pbs2. The As (III) signaling may enter through an unknown element (represented as a question mark) or may enter the cells triggering Hog1 phosphorylation avoiding the three components system (Sln1-Ypd1-Ssk1).
